Left side:
- hexadecanoyl-[ACP]: GENERIC:9652; reactive part O-(S-hexadecanoylpantetheine-4'-phosphoryl)-L-serine residue (CHEBI:78483)
- phosphate [hydrogenphosphate]: CHEBI:43474; formula HO4P, charge -2; SMILES O=P([O-])([O-])O
Right side:
- hexadecanoyl phosphate [hexadecanoyl phosphate(2−)]: CHEBI:138436; formula C16H31O5P, charge -2; SMILES CCCCCCCCCCCCCCCC(=O)OP(=O)([O-])[O-]
- holo-[ACP]: GENERIC:9685; reactive part O-(pantetheine-4'-phosphoryl)-L-serine residue (CHEBI:64479)
Reaction SMILES (left to right): *N[C@@H](COP(=O)([O-])OCC(C)(C)[C@@H](O)C(=O)NCCC(=O)NCCSC(=O)CCCCCCCCCCCCCCC)C(*)=O.O=P([O-])([O-])O>>CCCCCCCCCCCCCCCC(=O)OP(=O)([O-])[O-].*N[C@@H](COP(=O)([O-])OCC(C)(C)[C@@H](O)C(=O)NCCC(=O)NCCS)C(*)=O
Status: approved, chemically balanced.

Enzymes curated in Swiss-Prot (1 proteins, 1 organisms):
- Streptococcus pneumoniae (strain ATCC BAA-255 / R6): plsX, Phosphate acyltransferase (Q8DRN3; physiological direction left-to-right; experimental; PMID:16949372)

Literature: PMID:16949372

These participants make up RHEA:54964: hexadecanoyl-[ACP] + phosphate = hexadecanoyl phosphate + holo-[ACP]
